Organism: Campylobacter curvus (strain 525.92)

Member: GTP 3',8-cyclase, gene moaA (Ccur92_01930), UniProt A7GWA5, EC 4.1.99.22
  GTP + AH2 + S-adenosyl-L-methionine = (8S)-3',8-cyclo-7,8-dihydroguanosine 5'-triphosphate + 5'-deoxyadenosine + L-methionine + A + H(+) [RHEA:49576]
  Cofactors: [4Fe-4S] cluster
  Evidence for the pathway: by sequence model

Pathway: molybdopterin biosynthesis (cofactor biosynthesis) in Campylobacter curvus (strain 525.92).
